# V-ATPase e1/e2 subunit
Organism: Homo sapiens
Source: UniProt family, family

Members (2):
ATP6V0E1, ATP6V0E2